UDP-N-acetyl-alpha-D-glucosamine biosynthesis in Burkholderia cenocepacia (strain ATCC BAA-245 / DSM 16553 / LMG 16656 / NCTC 13227 / J2315 / CF5610) (Burkholderia cepacia (strain J2315))

Class: Nucleotide-sugar biosynthesis

Sub-pathway: N-acetyl-alpha-D-glucosamine 1-phosphate from alpha-D-glucosamine 6-phosphate (route II)
Step 2 of 2: Bifunctional protein GlmU, gene glmU (BceJ2315_06080), UniProt B4E935, EC 2.7.7.23, 2.3.1.157
  alpha-D-glucosamine 1-phosphate + acetyl-CoA = N-acetyl-alpha-D-glucosamine 1-phosphate + CoA + H(+) [RHEA:13725]
  N-acetyl-alpha-D-glucosamine 1-phosphate + UTP + H(+) = UDP-N-acetyl-alpha-D-glucosamine + diphosphate [RHEA:13509]
  Cofactors: Mg(2+)
  Location: Cytoplasm
  Evidence for the pathway: by sequence model

Sub-pathway: UDP-N-acetyl-alpha-D-glucosamine from N-acetyl-alpha-D-glucosamine 1-phosphate
Step 1 of 1: Bifunctional protein GlmU, gene glmU (BceJ2315_06080), UniProt B4E935, EC 2.7.7.23, 2.3.1.157
  alpha-D-glucosamine 1-phosphate + acetyl-CoA = N-acetyl-alpha-D-glucosamine 1-phosphate + CoA + H(+) [RHEA:13725]
  N-acetyl-alpha-D-glucosamine 1-phosphate + UTP + H(+) = UDP-N-acetyl-alpha-D-glucosamine + diphosphate [RHEA:13509]
  Cofactors: Mg(2+)
  Location: Cytoplasm
  Function: Catalyzes the last two sequential reactions in the de novo biosynthetic pathway for UDP-N-acetylglucosamine (UDP-GlcNAc). The C-terminal domain catalyzes the transfer of acetyl group from acetyl coenzyme A to glucosamine-1-phosphate (GlcN-1-P) to produce N-acetylglucosamine-1-phosphate (GlcNAc-1-P), which is converted into UDP-GlcNAc by the transfer of uridine 5-monophosphate (from uridine 5-triphosphate), a reaction catalyzed by the N-terminal domain.
  Evidence for the pathway: by sequence model
